Regulon: ZntR regulon
Organism: Shewanella sp MR-4
Source: RegPrecise 3
Regulator type: Transcription factor
Regulation mode: activator
Size: 2 genes in 1 operons
Method: comparative genomics reconstruction; positions are relative to the first gene's start codon
Biological process: Zinc resistance; Cadmium resistance
Effector: Zinc ion, (Zn2+); Cadmium, ion (Cd2+)
Regulator family: MerR
Regulator locus tag: Shewmr4_0446
Regulog: ZntR - Shewanellaceae

Regulated operons:
Operon zntR-PF03773
  Site: ACCTTGGAGTAGGCTCTAAGGT at -95 (score 6.8)
  zntR (Shewmr4_0446): Zinc resistance transcriptional regulator, MerR family
  PF03773 (Shewmr4_0447): Putative permease of unknown function DUF318
